CHD7 (chromodomain helicase DNA binding protein 7)
Signalling relations curated in SPIKE. Organism: Homo sapiens.

Member of: CHD (family)
Upstream: ATM regulates (effect not stated) CHD7 by phosphorylation [Matsuoka 2007, PMID 17525332]